EC 1.1.1.18: inositol 2-dehydrogenase

Other names: myo-inositol 2-dehydrogenase
Class: Oxidoreductases (EC 1.-.-.-) > Acting on the CH-OH group of donors (EC 1.1.-.-) > With NAD(+) or NADP(+) as acceptor (EC 1.1.1.-)
Reaction catalysed:
- myo-inositol + NAD(+) = scyllo-inosose + NADH + H(+)
Rhea reactions: myo-inositol + NAD(+) = scyllo-inosose + NADH + H(+) (RHEA:16949)
Pathways recorded on its proteins:
- Polyol metabolism; myo-inositol degradation into acetyl-CoA; acetyl-CoA from myo-inositol (8)
- Polyol metabolism; myo-inositol metabolism (1)

Swiss-Prot proteins (65 in 60 organisms):
- Acidiphilium cryptum (strain JF-5): iolG (A5G0Y2)
- Acidothermus cellulolyticus (strain ATCC 43068 / DSM 8971 / 11B): iolG (A0LVX1)
- Agrobacterium fabrum (strain C58 / ATCC 33970) (Agrobacterium tumefaciens (strain C58)): iolG (Q7CV90)
- Arthrobacter sp. (strain FB24): iolG (A0JT53)
- Azotobacter vinelandii (strain DJ / ATCC BAA-1303): iolG (C1DLA8)
- Bacillus licheniformis (strain ATCC 14580 / DSM 13 / JCM 2505 / CCUG 7422 / NBRC 12200 / NCIMB 9375 / NCTC 10341 / NRRL NRS-1264 / Gibson 46): iolG (Q65D06)
- Bacillus subtilis (strain 168): iolG (P26935)
- Bacillus velezensis (strain DSM 23117 / BGSC 10A6 / LMG 26770 / FZB42) (Bacillus amyloliquefaciens subsp. plantarum): iolG (A7ZAH5)
- Beutenbergia cavernae (strain ATCC BAA-8 / DSM 12333 / CCUG 43141 / JCM 11478 / NBRC 16432 / NCIMB 13614 / HKI 0122): iolG (C5BYN4)
- Burkholderia ambifaria (strain ATCC BAA-244 / DSM 16087 / CCUG 44356 / LMG 19182 / AMMD) (Burkholderia cepacia (strain AMMD)): iolG (Q0BG57)
- Burkholderia ambifaria (strain MC40-6): iolG (B1YNW1)
- Burkholderia cenocepacia (strain HI2424): iolG (A0K6Q3)
- Burkholderia lata (strain ATCC 17760 / DSM 23089 / LMG 22485 / NCIMB 9086 / R18194 / 383): iolG (Q39H98)
- Burkholderia multivorans (strain ATCC 17616 / 249): iolG (A9ABZ7)
- Burkholderia orbicola (strain AU 1054): iolG (Q1BX00)
- Burkholderia orbicola (strain MC0-3): iolG (B1K045)
- Burkholderia vietnamiensis (strain G4 / LMG 22486) (Burkholderia cepacia (strain R1808)): iolG (A4JDP6)
- Cereibacter sphaeroides (strain ATCC 17023 / DSM 158 / JCM 6121 / CCUG 31486 / LMG 2827 / NBRC 12203 / NCIMB 8253 / ATH 2.4.1.) (Rhodobacter sphaeroides): iolG (Q3IX44)
- Cereibacter sphaeroides (strain ATCC 17029 / ATH 2.4.9) (Rhodobacter sphaeroides): iolG (A3PRX7)
- Cereibacter sphaeroides (strain KD131 / KCTC 12085) (Rhodobacter sphaeroides): iolG (B9KTD9)
- Corynebacterium glutamicum (strain ATCC 13032 / DSM 20300 / JCM 1318 / BCRC 11384 / CCUG 27702 / LMG 3730 / NBRC 12168 / NCIMB 10025 / NRRL B-2784 / 534): iolG (Q8NTY7)
- Corynebacterium glutamicum (strain R): iolG (A4QAF9)
- Delftia acidovorans (strain DSM 14801 / SPH-1): iolG (A9BZG3)
- Erwinia tasmaniensis (strain DSM 17950 / CFBP 7177 / CIP 109463 / NCPPB 4357 / Et1/99): iolG (B2VJP4)
- Gluconacetobacter diazotrophicus (strain ATCC 49037 / DSM 5601 / CCUG 37298 / CIP 103539 / LMG 7603 / PAl5): iolG (A9H5B7)
- Halalkalibacterium halodurans (strain ATCC BAA-125 / DSM 18197 / FERM 7344 / JCM 9153 / C-125) (Bacillus halodurans): iolG (Q9KAH1)
- Kineococcus radiotolerans (strain ATCC BAA-149 / DSM 14245 / SRS30216): iolG (A6WFC5)
- Klebsiella pneumoniae subsp. pneumoniae (strain ATCC 700721 / MGH 78578): iolG (A6THJ2)
- Klebsiella variicola (strain 342) (Klebsiella pneumoniae): iolG (B5Y2S5)
- Lacticaseibacillus casei (Lactobacillus casei): iolG (A5YBJ7)
- Lactiplantibacillus plantarum (strain ATCC BAA-793 / NCIMB 8826 / WCFS1) (Lactobacillus plantarum): iolG (Q88S38)
- Leifsonia xyli subsp. xyli (strain CTCB07): iolG (Q6AC27)
- Mycolicibacterium gilvum (strain PYR-GCK) (Mycobacterium gilvum (strain PYR-GCK)): iolG (A4T2N4)
- Mycolicibacterium smegmatis (strain ATCC 700084 / mc(2)155) (Mycobacterium smegmatis): iolG (A0R191)
- Mycolicibacterium vanbaalenii (strain DSM 7251 / JCM 13017 / BCRC 16820 / KCTC 9966 / NRRL B-24157 / PYR-1) (Mycobacterium vanbaalenii): iolG1 (A1T235), iolG2 (A1TC97)
- Paenarthrobacter aurescens (strain TC1): iolG1 (A1R665), iolG2 (A1R674)
- Paracoccus denitrificans (strain Pd 1222): iolG (A1B2N1)
- Pseudarthrobacter chlorophenolicus (strain ATCC 700700 / DSM 12829 / CIP 107037 / JCM 12360 / KCTC 9906 / NCIMB 13794 / A6) (Arthrobacter chlorophenolicus): iolG (B8HDD2)
- Pseudomonas fluorescens (strain ATCC BAA-477 / NRRL B-23932 / Pf-5): iolG (Q4KDI5)
- Pseudomonas fluorescens (strain SBW25): iolG (C3K9I8)
- Pseudomonas savastanoi pv. phaseolicola (strain 1448A / Race 6) (Pseudomonas syringae pv. phaseolicola (strain 1448A / Race 6)): iolG (Q48GY3)
- Pseudomonas syringae pv. syringae (strain B728a): iolG (Q4ZRC2)
- Pseudomonas syringae pv. tomato (strain ATCC BAA-871 / DC3000): iolG (Q87ZD5)
- Ralstonia nicotianae (strain ATCC BAA-1114 / GMI1000) (Ralstonia solanacearum): iolG (Q8XZZ9)
- Renibacterium salmoninarum (strain ATCC 33209 / DSM 20767 / JCM 11484 / NBRC 15589 / NCIMB 2235): iolG (A9WKW2)
- Rhizobium meliloti (strain 1021) (Ensifer meliloti) (Sinorhizobium meliloti): idhA (O68965)
- Rhodococcus erythropolis (strain PR4 / NBRC 100887): iolG (C0ZWI9)
- Rhodococcus jostii (strain RHA1): iolG (Q0SH07)
- Rubrobacter xylanophilus (strain DSM 9941 / JCM 11954 / NBRC 16129 / PRD-1): iolG (Q1AV95)
- Saccharopolyspora erythraea (strain ATCC 11635 / DSM 40517 / JCM 4748 / NBRC 13426 / NCIMB 8594 / NRRL 2338): iolG1 (A4FDY3), iolG2 (A4FID1), iolG3 (A4FIQ1), iolG4 (A4FK61)
- Salmonella agona (strain SL483): iolG (B5F3F4)
- Salmonella paratyphi B (strain ATCC BAA-1250 / SPB7): iolG (A9N564)
- Salmonella typhimurium (strain LT2 / SGSC1412 / ATCC 700720): iolG (Q8ZK57)
- Serratia proteamaculans (strain 568): iolG (A8GKW1)
- Shouchella clausii (strain KSM-K16) (Alkalihalobacillus clausii): iolG (Q5WKY6)
- Sinorhizobium fredii (strain NBRC 101917 / NGR234): iolG (C3MH72)
- Streptomyces avermitilis (strain ATCC 31267 / DSM 46492 / JCM 5070 / NBRC 14893 / NCIMB 12804 / NRRL 8165 / MA-4680): iolG (Q82NQ8)
- Streptomyces coelicolor (strain ATCC BAA-471 / A3(2) / M145): iolG (Q9X7U5)
- Thermotoga maritima (strain ATCC 43589 / DSM 3109 / JCM 10099 / NBRC 100826 / MSB8): iolG (Q9WYP5)
- Yersinia enterocolitica serotype O:8 / biotype 1B (strain NCTC 13174 / 8081): iolG (A1JSK7)
